RMI1 (RMI1, RecQ mediated genome instability 1, homolog (S. cerevisiae))
Signalling relations curated in SPIKE. Organism: Homo sapiens.

- Member of: BLM complex (complex)
- Interacts with: RPA1 (Y2H) [PMID 17145710]; RPA2 (Y2H) [PMID 17145710]; TOP3A (Y2H) [PMID 17145710]; BLM (Y2H) [PMID 15775963, 17145710]